Reaction: (2S,4S)-4-Hydroxy-L-arginine <=> L-Enduracididine + H2O
KEGG reaction R13740

[Equation]
(2S,4S)-4-Hydroxy-L-arginine <=> L-Enduracididine + H2O

[Substrate-product pairs]
  L-Enduracididine / (2S,4S)-4-Hydroxy-L-arginine (RC03614)

[Pathways]
  Biosynthesis of various other secondary metabolites (map00997)
  Metabolic pathways (map01100)
  Biosynthesis of secondary metabolites (map01110)

[Modules]
  Guanitoxin biosynthesis, arginine => guanitoxin (M01067)

[Enzymes]
  (EC 4.2.1.-)

[Orthologs]
  4-hydroxy-L-arginine cyclase (gntC, K29191)

[Comment]
  unclear reaction
  PLP-dependent cyclase

[References]
  Lima ST et al. Biosynthesis of Guanitoxin Enables Global Environmental Detection in Freshwater Cyanobacteria. J Am Chem Soc 144:9372-9379 (2022) PMID:35583956
